8-hydroxy-2-(N-n-propyl-N-(3'-iodo-2'-propenyl)amino)tetralin
Rattus norvegicus, Comparative Toxicogenomics Database, MeSH C083828

Interactions in context:
- 8-hydroxy-2-(N-n-propyl-N-(3'-iodo-2'-propenyl)amino)tetralin binds to and results in increased activity of HTR1A protein (PMID 18573488)
- HTR1A protein results in increased susceptibility to 8-hydroxy-2-(N-n-propyl-N-(3'-iodo-2'-propenyl)amino)tetralin (PMID 18573488)
- N-(2-(4-(2-methoxyphenyl)-1-piperazinyl)ethyl)-N-(2-pyridinyl)cyclohexanecarboxamide inhibits the reaction [HTR1A protein results in increased susceptibility to 8-hydroxy-2-(N-n-propyl-N-(3'-iodo-2'-propenyl)amino)tetralin] (PMID 18573488)
